Protein: DKFZp686G21220
Species: Homo sapiens
Database: PhosphoSitePlus regulatory sites
UniProt: Q6N090

Modified sites with a known effect (1):
- K109 ubiquitylation: KDRINIIkDTSTNIV | domain V-set | function: protein degradation | PMID 26676607
